Coenzyme A biosynthesis in Caulobacter sp. (strain K31)

Class: Cofactor biosynthesis

Sub-pathway: CoA from (R)-pantothenate
Step 1 of 5: Type III pantothenate kinase, gene coaX (Caul_2817), UniProt B0SZ33, EC 2.7.1.33
  (R)-pantothenate + ATP = (R)-4'-phosphopantothenate + ADP + H(+) [RHEA:16373]
  Cofactors: NH4(+), K(+)
  Location: Cytoplasm
  Evidence for the pathway: by sequence model
Step 4 of 5: Phosphopantetheine adenylyltransferase, gene coaD (Caul_2870), UniProt B0SZS4, EC 2.7.7.3
  (R)-4'-phosphopantetheine + ATP + H(+) = 3'-dephospho-CoA + diphosphate [RHEA:19801]
  Cofactors: Mg(2+)
  Location: Cytoplasm
  Evidence for the pathway: by sequence model
